GSTM1 (Homo sapiens): relations recorded in HumanCyc
These relations were computed from reaction records, so a cited paper may support only one of the underlying steps.

GSTM1 catalyses a step that follows the step catalysed by ESD [PMID 4436331]; ETHE1 [PMID 19136963, 23144459]; GSR [PMID 923580, 947404, 1569062, 3395122, 4448168, 6989049 and 26 more]; GSS [PMID 3395122, 6989049, 7646467, 8182750, 8203914, 8331657 and 23 more]; HAGH; N6AMT1 [PMID 21193388]; TRMT112 [PMID 21193388]; TST [PMID 25225291].
GSTM1 catalyses a step that precedes the step catalysed by CLCN6; SLC4A10; SLC4A8 [PMID 11133997].
GSTM1 controls consumption of 1-chloro-2,4-dinitrobenzene [PMID 3570286, 8182750, 8203914, 8331657, 8431482, 9545290 and 22 more].
GSTM1 controls production of S-(2,4-dinitrophenyl)glutathione(1-) [PMID 8182750, 8203914, 8331657, 8431482, 9551553, 9839448 and 15 more]; chloride.